The L-arginine biosynthetic pathway and its association to proline and polyamine biosynthesis
Over-expression of a tomato N-acetyl-L-glutamate synthase gene (SlNAGS1) in Arabidopsis thaliana results in high ornithine levels and increased tolerance in salt and drought stresses. Mary S. Kalamaki, et al. J Exp Bot. 2009 Apr;60(6):1859-1871. PMC2671631, F1

The L-arginine biosynthetic pathway and its association to proline and polyamine biosynthesis. NAGS, N-acetylglutamate synthase; NAGK, N-acetylglutamate kinase; NAGPR, N-acetylglutamate 5-phosphate reductase; NAOAT, N-acetylornithine transaminase; GAT, glutamate N-acetyltransferase; NAOD, N2-acetylornithine deacetylase; OCT, ornithine carbamoyltransferase; ASSY, argininosuccinate synthase; ASL, argininosuccinate lyase; δ-OAT, ornithine-δ-aminotransferase; P5CR, Δ1 pyrroline-5-carboxylate reductase; P5CD, Δ1 pyrroline-5-carboxylate dehydrogenase; ODC, ornithine decarboxylase; ADC, arginine decarboxylase; ADI, agmatine deiminase; CPA, N-carbamoylputrescine amidohydrolase; SPDS, spermidine synthase; SPMS, spermine synthase. In plants, NAGS and mainly NAGK present the possible regulation points of arginine biosynthesis since they are feedback-inhibited by arginine and alleviated by glutamate. Steps i–iv, the ornithine pathway; step v, the cyclic pathway; step vi: the linear pathway, steps vii–ix, the arginine pathway.

Candidate Homo sapiens genes, from OCR of the figure and alias matching: NAGS, NAGK, ASL
